Ortholog: serine/threonine-protein kinase GIN4
KEGG ortholog K06668
Symbol: GIN4
EC: 2.7.11.-

Pathways
* Cell cycle - yeast (map04111)

Functional classification
* KEGG Orthology (KO) > Brite Hierarchies > Protein families: metabolism > Protein kinases
* KEGG Orthology (KO) > Brite Hierarchies > Protein families: signaling and cellular processes > Cytoskeleton proteins
* Protein kinases > Serine/threonine kinases: CAMK group > CAMKL family
* Cytoskeleton proteins > Eukaryotic cytoskeleton proteins > Septins > Septin associated proteins

Genes in model organisms
* Saccharomyces cerevisiae (budding yeast): GIN4

References
* Li CR et al. CDK regulates septin organization through cell-cycle-dependent phosphorylation of the Nim1-related kinase Gin4. J Cell Sci 125:2533-43 (2012) doi:10.1242/jcs.104497
